2-(hydroxylamino)benzoylacetate (cpd32010) in ModelSEED biochemistry

formula C9H8NO4, charge -1, mass 194.166; SMILES O=C([O-])CC(=O)c1ccccc1NO; InChIKey UIBMKCRZKGGRIZ-UHFFFAOYSA-M

Synonyms: 3-[2-(hydroxyamino)phenyl]-3-oxopropanoate

MetaCyc CPD-19118

Formed in:
- NADPH + O2 + H+ + (2-aminobenzoyl)acetate => H2O + NADP + 2-(hydroxylamino)benzoylacetate (rxn48502)
Consumed in:
- H+ + 2-(hydroxylamino)benzoylacetate + Octanoylated-PqsC <=> CO2 + L-Cysteine-Desulfurases + 2-(hydroxylamino)benzoyloctanoate (rxn43949)
- H+ + Octanoyl-CoA + 2-(hydroxylamino)benzoylacetate => H2O + CoA + CO2 + 2-Heptyl-4-hydroxyquinoline-N-oxide (rxn47583)